# FabT regulon

Organism: Lactococcus lactis subsp. cremoris SK11
Source: RegPrecise 3
Regulator type: Transcription factor
Regulation mode: repressor
Size: 10 genes in 3 operons
Method: comparative genomics reconstruction; positions are relative to the first gene's start codon

Regulated operons:
Operon fabD-fabG-fabF-accB-fabZ-accC-accD-accA
  Site: TATTTGAATTTGAAATA at -34 (score 4.3)
  fabD (LACR_0823): Malonyl CoA-acyl carrier protein transacylase (EC 2.3.1.39)
  fabG (LACR_0824): 3-oxoacyl-[acyl-carrier protein] reductase (EC 1.1.1.100)
  fabF (LACR_0825): 3-oxoacyl-[acyl-carrier-protein] synthase, KASII (EC 2.3.1.41)
  accB (LACR_0826): Biotin carboxyl carrier protein of acetyl-CoA carboxylase (EC 6.4.1.2)
  fabZ (LACR_0827): (3R)-hydroxymyristoyl-[acyl carrier protein] dehydratase (EC 4.2.1.-)
  accC (LACR_0828): Biotin carboxylase of acetyl-CoA carboxylase (EC 6.3.4.14)
  accD (LACR_0829): Acetyl-coenzyme A carboxyl transferase beta chain (EC 6.4.1.2)
  accA (LACR_0830): Acetyl-coenzyme A carboxyl transferase alpha chain (EC 6.4.1.2)
Operon fabZ
  Site: GTTTTGTATATCAAAAT at -132 (score 4.2)
  fabZ (LACR_0586): (3R)-hydroxymyristoyl-[acyl carrier protein] dehydratase (EC 4.2.1.-)
Operon fabI
  Site: ATTTTGATATACAAAAC at -160 (score 4.1)
  fabI (LACR_0587): Enoyl-[acyl-carrier-protein] reductase [NADH] (EC 1.3.1.9)

Biological process: Fatty acid biosynthesis
Effector: Long-chain acyl-ACP
Regulator family: MarR
Regulator locus tag: LACR_0820
Regulog: FabT - Streptococcaceae
